Organism: Bordetella parapertussis (strain 12822 / ATCC BAA-587 / NCTC 13253)

Sub-pathway: UDP from UMP (UMPK route)
Step 1 of 1: Uridylate kinase, gene pyrH (BPP1529), UniProt Q7WA58, EC 2.7.4.22
  UMP + ATP = UDP + ADP [RHEA:24400]
  Regulation: Inhibited by UTP.
  Location: Cytoplasm
  Function: Catalyzes the reversible phosphorylation of UMP to UDP.
  Evidence for the pathway: by sequence model

Sub-pathway: CTP from UDP
Step 2 of 2: CTP synthase, gene pyrG (BPP3255), UniProt Q7W5N6, EC 6.3.4.2
  UTP + L-glutamine + ATP + H2O = CTP + L-glutamate + ADP + phosphate + 2 H(+) [RHEA:26426]
  L-glutamine + H2O = L-glutamate + NH4(+) [RHEA:15889]
  UTP + NH4(+) + ATP = CTP + ADP + phosphate + 2 H(+) [RHEA:16597]
  Regulation: Allosterically activated by GTP, when glutamine is the substrate; GTP has no effect on the reaction when ammonia is the substrate. The allosteric effector GTP functions by stabilizing the protein conformation that binds the tetrahedral intermediate(s) formed during glutamine hydrolysis. Inhibited by the product CTP, via allosteric rather than competitive inhibition.
  Function: Catalyzes the ATP-dependent amination of UTP to CTP with either L-glutamine or ammonia as the source of nitrogen. Regulates intracellular CTP levels through interactions with the four ribonucleotide triphosphates.
  Evidence for the pathway: by sequence model

Pathway: CTP biosynthesis via de novo pathway (pyrimidine metabolism) in Bordetella parapertussis (strain 12822 / ATCC BAA-587 / NCTC 13253).
